MNXR185695: reaction in the MetaNetX namespace

Reaction: Reduced flavin (MNXM728242) + androst-4-ene-3,17-dione (MNXM730402) + O2 (MNXM735438) = Flavin (MNXM729101) + 19-hydroxyandrost-4-ene-3,17-dione (MNXM90384) + H2O (WATER)
Not balanced or not checked.
Compounds:
- Reduced flavin (MNXM728242; seedM:cpd21035), C12H11N4O2*, charge 0, SMILES [*]N1C2=CC(C)=C(C)C=C2NC2C(=O)NC(=O)N=C21
- androst-4-ene-3,17-dione (MNXM730402; chebi:16422), C19H26O2, charge 0, SMILES C[C@]12CCC(=O)C=C1CC[C@@H]1[C@@H]2CC[C@]2(C)C(=O)CC[C@@H]12
- O2 (MNXM735438; chebi:15379), O2, charge 0, SMILES O=O
- Flavin (MNXM729101; seedM:cpd11630), C12H9N4O2*, charge 0, SMILES [*]N1C2=CC(C)=C(C)C=C2N=C2C(=O)NC(=O)N=C21
- 19-hydroxyandrost-4-ene-3,17-dione (MNXM90384; chebi:27576), C19H26O3, charge 0, SMILES C[C@]12CC[C@H]3[C@@H](CCC4=CC(=O)CC[C@@]43CO)[C@@H]1CCC2=O
- H2O (WATER; mnx:WATER), H2O, charge 0, SMILES [H]O[H]

The same reaction in each source database:
- ModelSEED rxn44385: O2 + Androstenedione + Reduced flavin = H2O + H+ + 19-Hydroxyandrostenedione + Flavin
